Pathway figure: Exercise training improves mitochondrial respiration and is associated with an altered intramuscular phospholipid signature in women with obesity
Paper: Exercise training improves mitochondrial respiration and is associated with an altered intramuscular phospholipid signature in women with obesity. Amy E. Mendham, et al. Diabetologia. 2021;64(7):1642-1659. PMC8187207, F9
Candidate Homo sapiens genes, from OCR of the figure and alias matching: SGMS2, PC, DAG1, SGMS1

Caption: Schematic overview of proposed skeletal muscle pathways affected by the 12 week intervention. (1) Combined aerobic and resistance exercise training resulted in increased SGMS1; sphingolipid metabolism via SGMS1 occurs at the Golgi apparatus through the transfer of a phosphocholine headgroup from PC to ceramide yielding a sphingomyelin (SM) and DAG []. (2) Exercise training results in content-driven increases in mitochondrial respiratory capacity that were associated with increases in DAG(32:2), cardiolipins and phospholipids. The increase was more prominent in PE compared with PC, resulting in decreased PC:PE ratios. Both PEs and cardiolipins are highly abundant mitochondrial lipids that contribute to mitochondrial respiratory capacity and content [, , ]. (3) Exercise training also increased medium-to-long chain acylcarnitines that were associated with increased mitochondrial respiration. Acylcarnitines shuttle fatty acids towards the mitochondria for beta-oxidation. (4) GLUT4 protein expression and whole-body insulin sensitivity increased with exercise training but were not related to change in muscle lipid signatures. (5) The SGMS2 isoform located at the plasma membrane was not affected by the exercise training intervention. The control group increased skeletal muscle total lipid levels of (6) ceramides and SM and (7) TAG, which may have future implications for insulin-desensitising mechanisms []. There was no change in mitochondrial respiration or content in the control group. We hypothesise that exercise training increases lipid utilisation in the more bioenergetically active organelles and membranes. Specifically, increased mitochondrial respiration with exercise training may stimulate increases in SGMS1 at the Golgi. SGMS1 produces DAGs that pool in the ER/Golgi network and produce phospholipid intermediates []. We propose that these phospholipid intermediates are imported into the mitochondria (via unknown mechanisms) and used as substrates for the synthesis of cardiolipins and PE []. This may be a pathway responsible for content-driven improvements in mitochondrial function, while preventing the build-up of DAGs at the plasma membrane where insulin signalling can be perturbed [, , ]. Created with BioRender.com
